Pathway: glycolysis
Organism: Thiobacillus denitrificans (strain ATCC 25259 / T1)

Class: Carbohydrate degradation

Sub-pathway: D-glyceraldehyde 3-phosphate and glycerone phosphate from D-glucose
Step 2 of 4: Glucose-6-phosphate isomerase 1, gene pgi1 (Tbd_0974), UniProt Q3SK65, EC 5.3.1.9
  alpha-D-glucose 6-phosphate = beta-D-fructose 6-phosphate [RHEA:11816]
  Location: Cytoplasm
  Evidence for the pathway: by sequence model
Step 2 of 4: Glucose-6-phosphate isomerase 2, gene pgi2 (Tbd_2063), UniProt Q3SH73, EC 5.3.1.9
  alpha-D-glucose 6-phosphate = beta-D-fructose 6-phosphate [RHEA:11816]
  Location: Cytoplasm
  Evidence for the pathway: by sequence model

Sub-pathway: D-glyceraldehyde 3-phosphate from glycerone phosphate
Step 1 of 1: Triosephosphate isomerase, gene tpiA (Tbd_1140), UniProt Q3SJQ7, EC 5.3.1.1
  D-glyceraldehyde 3-phosphate = dihydroxyacetone phosphate [RHEA:18585]
  Location: Cytoplasm
  Evidence for the pathway: by sequence model

Sub-pathway: pyruvate from D-glyceraldehyde 3-phosphate
Step 2 of 5: Phosphoglycerate kinase, gene pgk (Tbd_0161), UniProt Q3SMD2, EC 2.7.2.3
  (2R)-3-phosphoglycerate + ATP = (2R)-3-phospho-glyceroyl phosphate + ADP [RHEA:14801]
  Location: Cytoplasm
  Evidence for the pathway: by sequence model
Step 3 of 5: 2,3-bisphosphoglycerate-independent phosphoglycerate mutase, gene gpmI (Tbd_2394), UniProt Q3SGA3, EC 5.4.2.12
  (2R)-2-phosphoglycerate = (2R)-3-phosphoglycerate [RHEA:15901]
  Cofactors: Mn(2+)
  Function: Catalyzes the interconversion of 2-phosphoglycerate and 3-phosphoglycerate.
  Evidence for the pathway: by sequence model
Step 4 of 5: Enolase, gene eno (Tbd_0621), UniProt Q3SL43, EC 4.2.1.11
  (2R)-2-phosphoglycerate = phosphoenolpyruvate + H2O [RHEA:10164]
  Cofactors: Mg(2+)
  Location: Cytoplasm. Secreted. Cell surface
  Function: Catalyzes the reversible conversion of 2-phosphoglycerate (2-PG) into phosphoenolpyruvate (PEP). It is essential for the degradation of carbohydrates via glycolysis.
  Evidence for the pathway: by sequence model
